Regulated entity: ESRP2
Type: protein
Organism: Homo sapiens
Identifier: Q9H6T0
Protein name: Epithelial splicing regulatory protein 2

Curated causal relations that act on it:
1. RNF111 (E3 ubiquitin-protein ligase Arkadia) up-regulates the activity of ESRP2 by ubiquitination.
  Evidence (PMID 26522722; Homo sapiens): These findings suggest that Arkadia ubiquitinates ESRP2 and potentiates the splicing function of ESRP2 ( ).